MNXR121318: 5a,11a-dehydrotetracycline reductase

Reaction: 5a,11a-dehydrotetracycline (MNXM2907) + a reduced factor 420 (MNXM5291) = an oxidized factor 420 (MNXM737667) + tetracycline (MNXM97613)
Not balanced or not checked.
Compounds:
- 5a,11a-dehydrotetracycline (MNXM2907; chebi:57522), C22H22N2O8, charge 0, SMILES C[NH+](C)[C@@H]1C([O-])=C(C(N)=O)C(=O)[C@@]2(O)C(=O)C3=C(C[C@@H]12)[C@](C)(O)C1=C(C3=O)C(O)=CC=C1
- a reduced factor 420 (MNXM5291; metacycM:Reduced-Factor-F420), C19H22N3O11P*, charge -1, SMILES [*]C(=O)[C@H](C)OP(=O)([O-])OC[C@@H](O)[C@@H](O)[C@@H](O)CN1C2=CC(O)=CC=C2CC2=C1NC(=O)NC2=O
- an oxidized factor 420 (MNXM737667; metacycM:Oxidized-Factor-F420), C19H20N3O11P*, charge -1, SMILES [*]C(=O)[C@H](C)OP(=O)([O-])OC[C@@H](O)[C@@H](O)[C@@H](O)CN1C2=CC(O)=CC=C2C=C2C(=O)NC(=O)N=C21
- tetracycline (MNXM97613; chebi:77932), C22H24N2O8, charge 0, SMILES C[NH+](C)[C@@H]1C([O-])=C(C(N)=O)C(=O)[C@@]2(O)C(O)=C3C(=O)C4=C(C=CC=C4O)[C@@](C)(O)[C@H]3C[C@@H]12
EC numbers: 1.3.98.4 (5a,11a-dehydrotetracycline reductase)

The same reaction in each source database:
- MetaCyc RXN-17988: 5a,11a-dehydrotetracycline + a reduced factor 420 => tetracycline + an oxidized factor 420
- ModelSEED rxn41977: 12-Dehydrotetracycline + Reduced-Factor-F420 = H+ + Tetracycline + Oxidized-Factor-F420
